MNXR185028: reaction in the MetaNetX namespace

Reaction: Bmp1-dibromopyrrole-2-carboxylate + FADH2 + 3 H(+) + O2 + bromide = Bmp1-tribromopyrrole-2-carboxylate + FAD + 2 H2O
Mass and charge balanced.
Compounds:
- Bmp1-dibromopyrrole-2-carboxylate (MNXM1101037; seedM:cpd36542), C19H27Br2N4O9PS*2, charge 0, SMILES [*][NH2+][C@@H](COP(=O)([O-])OCC(C)(C)[C@@H](O)C(=O)NCCC(=O)NCCSC(=O)C1=CC(Br)=C(Br)N1)C([*])=O
- FADH2 (MNXM1105762; chebi:58307), C27H33N9O15P2, charge -2, SMILES CC1=CC2=C(C=C1C)N(C[C@H](O)[C@H](O)[C@H](O)COP(=O)([O-])OP(=O)([O-])OC[C@H]1O[C@@H](N3C=NC4=C3N=CN=C4N)[C@H](O)[C@@H]1O)C1=C(N2)C(=O)NC(=O)N1
- H(+) (MNXM1; mnx:PROTON), H, charge 1, SMILES [H+]
- O2 (MNXM735438; chebi:15379), O2, charge 0, SMILES O=O
- bromide (MNXM740736; chebi:15858), Br, charge -1, SMILES [Br-]
- Bmp1-tribromopyrrole-2-carboxylate (MNXM1101142; seedM:cpd37051), C19H26Br3N4O9PS*2, charge 0, SMILES [*][NH2+][C@@H](COP(=O)([O-])OCC(C)(C)[C@@H](O)C(=O)NCCC(=O)NCCSC(=O)C1=C(Br)C(Br)=C(Br)N1)C([*])=O
- FAD (MNXM1364149; chebi:57692), C27H33N9O15P2, charge 0, SMILES CC1=CC2=C(C=C1C)N(C[C@H](O)[C@H](O)[C@H](O)COP(=O)(O)OP(=O)(O)OC[C@H]1O[C@@H](N3C=NC4=C3N=CN=C4N)[C@H](O)[C@@H]1O)C1=NC(=O)NC(=O)C1=N2
- H2O (WATER; mnx:WATER), H2O, charge 0, SMILES [H]O[H]

The same reaction in each source database:
- ModelSEED rxn43226: O2 + H+ + HBr + FADH2 + Bmp1-dibromopyrrole-2-carboxylate = 2 H2O + FAD + Bmp1-tribromopyrrole-2-carboxylate
